3 reactions in ModelSEED biochemistry, ordered through shared intermediates.

1. RXN-11853.c (rxn22192): Anthranilate + UDP-GLUCOSE <=> UDP + 1-O-beta-D-Glucopyranosyl anthranilate. EC 2.4.1.-; dG'0 2.0 +/- 0.6 kcal/mol (eQuilibrator)
2. des-acyl avenacin A acylglucoside ltransferase (rxn43854): 1-O-beta-D-Glucopyranosyl anthranilate + des-acyl avenacin A <=> D-Glucose + des-methyl avenacin A-1
3. RXN-11853.c.metaexp.CPD-12575 (rxn37097): UDP-glucose + Anthranilate <=> UDP + 1-O-beta-D-Glucopyranosyl anthranilate. EC 2.4.1.-; dG'0 2.7 +/- 0.7 kcal/mol (eQuilibrator)

Name of this MetaCyc pathway: des-methyl avenacin A-1 biosynthesis
Classes: Triterpenoid Biosynthesis; Terpenoid Biosynthesis; Secondary Metabolite Biosynthesis
Contained in: superpathway of avenacin A biosynthesis